Organism: Homo sapiens

Ligands in cell-cell communication lists:
1. Adenosine triphosphate: listed by MetaLinksDB; metabolite binding; score 927
2. Glycerol: listed by MetaLinksDB; metabolite binding; score 800

Receptor: NLRP1
Protein name: NACHT, LRR and PYD domains-containing protein 1